CPD-19311 (cpd37231) in ModelSEED biochemistry

formula C103H173N4O50P6R, charge -6; SMILES *C[C@H](O)[C@H](O)[C@@H](COP(=O)([O-])OC[C@H](O)[C@H](O)[C@@H](COP(=O)([O-])OC[C@@H](O)COP(=O)([O-])OC[C@@H](O)COP(=O)([O-])O[C@H]1[C@H](O)[C@H](NC(C)=O)[C@H](OC2[C@@H](CO)O[C@H](OP(=O)([O-])OP(=O)([O-])OC/C=C(/C)CC/C=C(/C)CC/C=C(/C)CC/C=C(/C)CC/C=C(/C)CC/C=C(/C)CC/C=C(/C)CC/C=C(/C)CC/C=C(\C)CC/C=C(\C)CCC=C(C)C)[C@H](NC(C)=O)[C@H]2O)O[C@@H]1CO)O[C@H]1O[C@H](CO)[C@@H](O)[C@H](O)[C@H]1NC(C)=O)O[C@@H]1O[C@H](CO)[C@@H](O)[C@H](O)[C@H]1NC(C)=O

Synonyms: 4-O-{[(2-O-alpha-D-N-acetyl-glucosaminyl)-ribityl phosphate]n-[(2-O-alpha-D-N-acetyl-glucosaminyl)-ribityl phosphate]-[di-(2R)-glycerophospho]}-N-acetyl-beta-D-mannosaminyl-(1->4)-N-acetyl-alpha-D-glucosaminyl-diphospho-ditrans,octacis-undecaprenol; [2-(betaGlcNac)-Rib-ol-P]n-[2-(alphaGlcNac)-Rib-ol-P]-Gro-P-Gro-P-ManNAc-GlcNAc-PP-undecaprenol

MetaCyc CPD-19311

Formed in:
- UDP-N-acetylglucosamine + CPD-19793 <=> UDP + H+ + CPD-19311 (rxn41677, EC 2.4.1.355)
- H2O [inside] + ATP [inside] + CPD-19311 [inside] => ADP [inside] + Phosphate [inside] + H+ [inside] + CPD-19311 [outside] (rxn42597)
Consumed in:
- 1-Phosphatidyl-2-O-D-Ala-Glycerol + CPD-19311 <=> L-1-PHOSPHATIDYL-GLYCEROL + CPD-19305 (rxn44678)